Candidate Homo sapiens genes, from OCR of the figure and alias matching: JAK2, STAT3, SOX2

Caption: Adipocyte secreted leptin and interleukin-6 has a paracrine effect on nearby breast cancer cells. Through activation of the JAK2/STAT3 pathway, stemness factors SOX2 and OCT4 as well as EMT factors Notch and Wnt are transcribed. This leads to increased cancer cell proliferation and self-renewal entry into EMT and increased expression of leptin receptor OB-R. IL-6: Interleukin-6; OB-R: Leptin receptor; JAK2: Janus kinase 2; STAT3: Signal transducer and activator of transcription 3; SOX2: Sex determining region Y-box 2; OCT4: Octamer binding transcription factor 4; EMT: Epithelial mesenchymal transition.
Paper: Adipocyte activation of cancer stem cell signaling in breast cancer. Benjamin Wolfson, et al. World J Biol Chem. 2015 May 26;6(2):39-47. PMC4436905, F1
Pathway figure: Adipocyte secreted leptin and interleukin-6 has a paracrine effect on nearby breast cancer cells
